Gluconeogenesis in Metallosphaera sedula (strain ATCC 51363 / DSM 5348 / JCM 9185 / NBRC 15509 / TH2)

Class: Carbohydrate biosynthesis

Member: Fructose-1,6-bisphosphate aldolase/phosphatase, gene fbp (Msed_2259), UniProt A4YIZ5, EC 3.1.3.11, 4.1.2.13
  beta-D-fructose 1,6-bisphosphate + H2O = beta-D-fructose 6-phosphate + phosphate [RHEA:11064] PMID:20348906
  beta-D-fructose 1,6-bisphosphate = D-glyceraldehyde 3-phosphate + dihydroxyacetone phosphate [RHEA:14729] PMID:20348906
  Cofactors: Mg(2+)
  Function: Catalyzes two subsequent steps in gluconeogenesis: the aldol condensation of dihydroxyacetone phosphate (DHAP) and glyceraldehyde-3-phosphate (GA3P) to fructose-1,6-bisphosphate (FBP), and the dephosphorylation of FBP to fructose-6-phosphate (F6P).
  Evidence for the pathway: curator inference (PMID:20348906)
Member: Triosephosphate isomerase, gene tpiA (Msed_1451), UniProt A4YGQ6, EC 5.3.1.1
  D-glyceraldehyde 3-phosphate = dihydroxyacetone phosphate [RHEA:18585]
  Location: Cytoplasm
  Evidence for the pathway: by sequence model
